chromium hexavalent ion
Daphnia sp., Comparative Toxicogenomics Database, MeSH C074702

Chromium hexavalent ion affects the activity of protein:
- CAT, GSR (PMID 21906533)
